Lofentanil oxalate (USAN)
KEGG drug D04764

Properties:
  Formula: C25H32N2O3. C2H2O4
  Exact mass: 498.2366
  Mol weight: 498.57

Efficacy:
  Analgesic (narcotic), Opioid receptor agonist

Targets:
  OPRM1

Pathways of the targets:
  Neuroactive ligand-receptor interaction (hsa04080)

Interactions:
  Drug interaction

Class:
  Neuropsychiatric agent
  DG01564  Opioid receptor agonist
  DG01563  mu-Opioid receptor agonist
  Analgesic
  DG01984  Opioid analgesics

Classification:
  Drug groups > Neuropsychiatric agent > DG01564  Opioid receptor agonist > DG01563  mu-Opioid receptor agonist
  Drug groups > Analgesic > DG01984  Opioid analgesics
  Target-based classification of drugs > G Protein-coupled receptors > Rhodopsin family > Opioid > OPRM1

Cross-references:
  CAS: 61380-41-4
  PubChem: 47206579
  LigandBox: D04764
  J-GLOBAL: J365.046D
